Rictor (MGI:MGI:1926007)
Organism: Mus musculus
Type: Gene Ontology causal activity model

Annotated activities:
- Rictor acts causally upstream of or within positive regulation of actin filament polymerization [PMID 15467718]
- Rictor acts causally upstream of or within regulation of GTPase activity [PMID 15467718]
- Rictor acts causally upstream of or within regulation of establishment of cell polarity [PMID 24740015]
- Rictor acts causally upstream of or within positive regulation of peptidyl-tyrosine phosphorylation [PMID 15467718]
- Rictor acts causally upstream of or within regulation of gene expression [PMID 24740015]
- Rictor acts causally upstream of or within regulation of peptidyl-serine phosphorylation [PMID 24740015]
- Rictor acts causally upstream of or within regulation of inflammatory response [PMID 24740015]
- Rictor has protein binding; input Mapkap1 [PMID 21413931]